MIR495 (Homo sapiens): relations recorded in Comparative Toxicogenomics Database
Gene-to-gene relations here were derived automatically, often by joining two papers through a shared chemical. They need not mean that one gene acts on the other.

MIR495 catalyses a step that follows the step catalysed by SLC31A1 [PMID 24038379, 25594011].
MIR495 controls expression of ATP7A.
MIR495 has its expression controlled by DDIT3 [PMID 38282657]; MEG8 [PMID 38282657]; TGFB1 [PMID 38282657].
MIR495 is affected by aconitic acid [PMID 38282657]; benzo[a]pyrene [PMID 27901495]; bisphenol A [PMID 31601247]; fulvestrant [PMID 31601247]; hydrogen peroxide [PMID 26339600]; methylisothiazolinone [PMID 31629900]; progesterone [PMID 22950660].